Transport, mitochondrion in Yarrowia lipolytica
Subsystem of iYali, a genome-scale metabolic model of Yarrowia lipolytica. It holds 1 reaction.

reaction | equation | compartment | EC | gene rule | PMID
Leucine transport | L-leucine [mitochondrion] => L-leucine [cytoplasm] | several | - | - | -